Ortholog: voltage-dependent anion channel protein 2
KEGG ortholog K15040
Symbol: VDAC2

Pathways:
- Calcium signaling pathway (map04020)
- cGMP-PKG signaling pathway (map04022)
- Ferroptosis (map04216)
- Necroptosis (map04217)
- Cellular senescence (map04218)
- Neutrophil extracellular trap formation (map04613)
- NOD-like receptor signaling pathway (map04621)
- Cholesterol metabolism (map04979)
- Alzheimer disease (map05010)
- Parkinson disease (map05012)
- Huntington disease (map05016)
- Spinocerebellar ataxia (map05017)
- Prion disease (map05020)
- Pathways of neurodegeneration - multiple diseases (map05022)
- Human T-cell leukemia virus 1 infection (map05166)
- Chemical carcinogenesis - reactive oxygen species (map05208)
- Diabetic cardiomyopathy (map05415)

Functional classification:
- KEGG Orthology (KO) > Brite Hierarchies > Protein families: genetic information processing > Mitochondrial biogenesis
- KEGG Orthology (KO) > Brite Hierarchies > Protein families: signaling and cellular processes > Ion channels
- Mitochondrial biogenesis > Mitochondrial protein import machinery > Outer membrane > Porin
- Ion channels > Chloride channels > Maxi chloride channel (VDAC)

Genes in model organisms:
- Homo sapiens (human): VDAC2
- Mus musculus (house mouse): Vdac2
- Drosophila melanogaster (fruit fly): Porin2, porin
- Caenorhabditis elegans (nematode): vdac-1
- Saccharomyces cerevisiae (budding yeast): POR2, POR1
- Arabidopsis thaliana (thale cress): VDAC1, VDAC3, VDAC4, VDAC2
- Rattus norvegicus (rat): Vdac2
- Danio rerio (zebrafish): LOC141376901, vdac2
- Schizosaccharomyces pombe (fission yeast): por1
- Oryza sativa japonica (Japanese rice): OsVDAC4, OsJ_02405, OsVDAC6, OsJ_09816, OsJ_19349, OsVDAC1

Cross-references:
- GO: 0008308
- TC: 1.B.8.1

References:
- Blachly-Dyson E et al. Cloning and functional expression in yeast of two human isoforms of the outer mitochondrial membrane channel, the voltage-dependent anion channel. J Biol Chem 268:1835-41 (1993) PMID:8420959
